Illustration of the molecular regulation of osteoblastogenesis and osteoclastogenesis, highlighting transcription factors, signaling pathways and miRNAs
The Growing Significance of microRNAs in Osteoporosis. Alika Sarkar, et al. Cells. 2025 Dec;14(23). PMC12691002, F2

Illustration of the molecular regulation of osteoblastogenesis and osteoclastogenesis, highlighting transcription factors, signaling pathways and miRNAs. MSCs differentiate into osteoblasts through a cascade of molecular events regulated by key transcription factors such as RUNX2, OSX/SP7, β-catenin and ATF4, activated through signaling pathways including BMP/SMAD, FGF, NOTCH, TGF-β, HH, IGF-1/IGF-1 receptor (IGF-1R) and WNT/β-catenin. In parallel, hematopoietic stem cells (HSCs) give rise to osteoclasts, guided by transcription factors such as NFATc1, c-Fos, microphthalmia-associated transcription factor (MITF) and purine-rich box-1 (PU.1), under the influence of the NF-κB, MAPK, calcium, PI3K/Akt, RANKL-RANK, and M-CSF/CSF1R signaling pathways. miRNAs regulate these differentiation pathways in different ways. For instance, miR-124, miR-103a, miR-33-5p, and miR-199b-5p regulate osteoblastogenesis, while miR-21, miR-29, and miR-3 influence osteoclastogenesis. Additionally, multiple miRNAs, including miR-182 and miR-214, miR-34a-5p, miR-17/20a, and miR-324, which operate as dual regulators, target both osteoblast and osteoclast differentiation pathways

Possible Homo sapiens genes, matched automatically to the figure's text: MSC, MIR151B, MIR4523, RUNX2, CTNNB1, ATF4, IGF1, IGF1R, NFATC1, MITF, CSF1R
